MNXR153172: ceramide kinase

Reaction: N-Acylsphingosine + ATP = ADP + Ceramide 1-phosphate
Not balanced or not checked.
Compounds:
- N-Acylsphingosine (MNXM1105910; sabiorkM:5018), C19H36NO3*, charge 0, SMILES [*]C(=O)N[C@@H](CO)[C@H](O)/C=C/CCCCCCCCCCCCC
- ATP (MNXM3; chebi:30616), C10H12N5O13P3, charge -4, SMILES NC1=NC=NC2=C1N=CN2[C@@H]1O[C@H](COP(=O)([O-])OP(=O)([O-])OP(=O)([O-])[O-])[C@@H](O)[C@H]1O
- ADP (MNXM40333; chebi:456216), C10H12N5O10P2, charge -3, SMILES NC1=NC=NC2=C1N=CN2[C@@H]1O[C@H](COP(=O)([O-])OP(=O)([O-])[O-])[C@@H](O)[C@H]1O
- Ceramide 1-phosphate (MNXM741445; sabiorkM:1727), C19H37NO6P*, charge 0, SMILES [*]C(=O)NC(COP(=O)(O)O)C(O)C=CCCCCCCCCCCCCC
EC numbers: 2.7.1.138 (ceramide kinase)

The same reaction in each source database:
- SABIO-RK 1668: ATP + N-Acylsphingosine = ADP + Ceramide 1-phosphate
